Organism: Shinella sp. (strain HZN7)

Sub-pathway: 6-hydroxypseudooxynicotine from nicotine (S-isomer route)
Step 2 of 2: (S)-6-hydroxynicotine oxidase, gene nctB, UniProt A0A075BSX9, EC 1.5.3.5
  (S)-6-hydroxynicotine + O2 + H2O => 6-hydroxypseudooxynicotine + H2O2 [RHEA:11880] PMID:25002425
  (S)-6-hydroxynicotine + O2 => 6-hydroxy-N-methylmyosmine + H2O2 [RHEA:46976] PMID:25002425
  Cofactors: FAD
  Regulation: Partially inhibited by Co(2+) or Zn(2+) and significantly inhibited by Ag(+), Cu(2+) and Hg(2+).
  Function: Involved in the degradation of L-nicotine (PubMed:25002425). Catalyzes the oxidation of (S)-6-hydroxynicotine (6-hydroxy-L-nicotine) to 6-hydroxypseudooxynicotine (PubMed:25002425). Oxidation of the pyrrolidine ring of (S)-6-hydroxynicotine leads to the formation of the optically inactive 6-hydroxy-N-methylmyosmine, which hydrolyzes spontaneously to 6-hydroxypseudooxynicotine (PubMed:25002425). Acts with absolute stereospecificity on the L-form of 6-hydroxynicotine (PubMed:25002425). Also involved in the degradation of nornicotine, and catalyzes the oxidation of 6-hydroxynornicotine to 6-hydroxymyosmine, which hydrolyzes to 6-hydroxypseudooxynornicotine (PubMed:27568381). In vitro, converts (S)-nicotine into N-methylmyosmine, which spontaneously hydrolyzes spontaneously into pseudooxynicotine, but catalytic efficiency is about 1900-fold higher with (S)-6-hydroxynicotine (PubMed:25002425).
  Evidence for the pathway: curator inference

Pathway: nicotine degradation (alkaloid degradation) in Shinella sp. (strain HZN7).
